Reaction: UDP + Triglucosyl-1,2 dimyristoylglycerol = UDP-alpha-D-glucose + Diglucosyl-1,2 dimyristoylglycerol
Not balanced or not checked.

The same reaction in each source database:
- ModelSEED: UDP-glucose + Diglucosyl-1,2 dimyristoylglycerol = UDP + Triglucosyl-1,2 dimyristoylglycerol

Names: myristoyl-UDP-glucosyltransferase (triglucosyl)

Source identifiers: ModelSEED rxn10245
MetaNetX MNXR144692
